microRNA: hsa-miR-1305
Species: Homo sapiens
Database: miRTarBase
Content: experimentally tested microRNA to target interactions; genes are those of the organism named

Repressed targets with strong evidence (1):
- CRIP2 (cysteine rich protein 2): Luciferase reporter assay, Western blotting; PMID 32019579

Weak evidence from HITS-CLIP, PMID 19536157 (12):
AP3B1, CRIPT, FCGR2A, FGF2, KLHL24, KPNA5, NCKAP1, SH3TC2, TASOR, TLK1, TRDN, ZNF766

Weak evidence from HITS-CLIP, PMID 23313552 (7):
ADNP2 CIAO2A COL4A1 KLF10 MYH9 PRDM10 UBE2H

Weak evidence from HITS-CLIP, PMID 23824327 (90):
- C1orf56 (chromosome 1 open reading frame 56)
- IER5 (immediate early response 5)
- XIAP (X-linked inhibitor of apoptosis)
- WHAMM (WASP homolog associated with actin, golgi membranes and microtubules)
- INO80D (INO80 complex subunit D)
- KCNB1 (potassium voltage-gated channel subfamily B member 1)
- ZNF124 (zinc finger protein 124)
- NPTX1 (neuronal pentraxin 1)
- FAM9C (family with sequence similarity 9 member C)
- TMTC1 (transmembrane O-mannosyltransferase targeting cadherins 1)
- DGKH (diacylglycerol kinase eta)
- PLAAT3 (phospholipase A and acyltransferase 3)
- TMEM33 (transmembrane protein 33)
- RNF150 (ring finger protein 150)
- PHF13 (PHD finger protein 13)
- EFNA5 (ephrin A5)
- DCTN5 (dynactin subunit 5)
- SLC25A24 (solute carrier family 25 member 24)
- KCNT2 (potassium sodium-activated channel subfamily T member 2)
- LYRM7 (LYR motif containing 7)
- ADAMTS4 (ADAM metallopeptidase with thrombospondin type 1 motif 4)
- PCNX2 (pecanex 2)
- USP13 (ubiquitin specific peptidase 13)
- KANSL1L (KAT8 regulatory NSL complex subunit 1 like)
- KLF2 (KLF transcription factor 2)
- FSD1L (fibronectin type III and SPRY domain containing 1 like)
- ADCYAP1 (adenylate cyclase activating polypeptide 1)
- GNA12 (G protein subunit alpha 12)
- CRISP1 (cysteine rich secretory protein 1)
- PPARA (peroxisome proliferator activated receptor alpha)
- TCF7L2 (transcription factor 7 like 2)
- PNO1 (partner of NOB1 homolog)
- TASL (TLR adaptor interacting with endolysosomal SLC15A4)
- PDCL (phosducin like)
- GOLGA6L4 (golgin A6 family like 4)
- PAX5 (paired box 5)
- MAP3K7 (mitogen-activated protein kinase kinase kinase 7)
- RC3H1 (ring finger and CCCH-type domains 1)
- MIDN (midnolin)
- ZFX (zinc finger protein X-linked)
- DARS1 (aspartyl-tRNA synthetase 1)
- BSDC1 (BSD domain containing 1)
- SH3KBP1 (SH3 domain containing kinase binding protein 1)
- ARAP2 (ArfGAP with RhoGAP domain, ankyrin repeat and PH domain 2)
- IRX2 (iroquois homeobox 2)
- NNT (nicotinamide nucleotide transhydrogenase)
- RBFOX1 (RNA binding fox-1 homolog 1)
- FGF10 (fibroblast growth factor 10)
- GFRA1 (GDNF family receptor alpha 1)
- SLC30A4 (solute carrier family 30 member 4)
- KLHL28 (kelch like family member 28)
- PKHD1 (PKHD1 ciliary IPT domain containing fibrocystin/polyductin)
- DLX3 (distal-less homeobox 3)
- COLEC12 (collectin subfamily member 12)
- SLC8A1 (solute carrier family 8 member A1)
- RNF128 (ring finger protein 128)
- TNFRSF9 (TNF receptor superfamily member 9)
- ZNF225 (zinc finger protein 225)
- TET1 (tet methylcytosine dioxygenase 1)
- PRRG4 (proline rich and Gla domain 4)
- WDR59 (WD repeat domain 59)
- FAM8A1 (family with sequence similarity 8 member A1)
- SAMD4A (sterile alpha motif domain containing 4A)
- IFT38 (intraflagellar transport 38)
- FBXO47 (F-box protein 47)
- GALM (galactose mutarotase)
- FOXJ3 (forkhead box J3)
- COX19 (cytochrome c oxidase assembly factor COX19)
- KLHDC10 (kelch domain containing 10)
- SSR3 (signal sequence receptor subunit 3)
- ZC3H12C (zinc finger CCCH-type containing 12C)
- KCNMB4 (potassium calcium-activated channel subfamily M regulatory beta subunit 4)
- GRK3 (G protein-coupled receptor kinase 3)
- GTF2I (general transcription factor IIi)
- TNRC6C (trinucleotide repeat containing adaptor 6C)
- ALKBH4 (alkB homolog 4, lysine demethylase)
- GATAD2A (GATA zinc finger domain containing 2A)
- ZNF24 (zinc finger protein 24)
- QTMAN (queuosine-tRNA mannosyltransferase)
- IGSF9B (immunoglobulin superfamily member 9B)
- COA4 (cytochrome c oxidase assembly factor 4 homolog)
- PDE7B (phosphodiesterase 7B)
- FAXC (failed axon connections homolog, metaxin like GST domain containing)
- ASXL3 (ASXL transcriptional regulator 3)
- PAPSS2 (3'-phosphoadenosine 5'-phosphosulfate synthase 2)
- MRM3 (mitochondrial rRNA methyltransferase 3)
- SMAD6 (SMAD family member 6)
- RRAGC (Ras related GTP binding C)
- PALD1 (phosphatase domain containing paladin 1)
- ARPC1B (actin related protein 2/3 complex subunit 1B)

Weak evidence from HITS-CLIP, PMID 27418678 (2):
CKAP4 EP300

Weak evidence from HITS-CLIP, PMID 28735896 (1):
- RGS2 (regulator of G protein signaling 2)

Weak evidence from PAR-CLIP, HITS-CLIP, PMID 21572407 (2):
UBR3 USP48

Weak evidence from PAR-CLIP, PMID 20371350 (12):
NRBF2, ID4, TUBB2A, CHERP, TSHZ1, ZNF689, SRSF1, MDM2, ELK4, VPS50, LRRC58, ZNF678

Weak evidence from PAR-CLIP, PMID 21572407 (12):
CNKSR3, CTTNBP2NL, DDX52, EPB41L3, FAABTP, FAM217B, PDCD10, RNF41, RSRC1, TSPAN12, ZFHX3, ZXDA

Weak evidence from PAR-CLIP, PMID 22012620 (17):
APOA1 ARL10 CERT1 IGF1 IKZF5 LRRC8A LRRTM4 LVRN NDNF PIGM SGCD SLC37A3 TMED7 TMEM41B TOB1 TRIM4 VLDLR

Weak evidence from PAR-CLIP, PMID 22100165 (5):
JAG1 STK17A AGGF1 ZMYM2 MGAT4C

Weak evidence from PAR-CLIP, PMID 22291592 (1):
MORC1

Weak evidence from PAR-CLIP, PMID 23446348 (11):
- CALM1 (calmodulin 1)
- DEPDC1 (DEP domain containing 1)
- FBXO41 (F-box protein 41)
- FYRD1 (FYRN and FYRC domains INO80 complex interactor 1)
- H3C3 (H3 clustered histone 3)
- MSANTD4 (Myb/SANT DNA binding domain containing 4 with coiled-coils)
- PRKAA1 (protein kinase AMP-activated catalytic subunit alpha 1)
- PRKCD (protein kinase C delta)
- PYHIN1 (pyrin and HIN domain family member 1)
- RCC2 (regulator of chromosome condensation 2)
- TENT4A (terminal nucleotidyltransferase 4A)

Weak evidence from PAR-CLIP, PMID 23592263 (5):
- DDIT4 (DNA damage inducible transcript 4)
- HMGCS1 (3-hydroxy-3-methylglutaryl-CoA synthase 1)
- SREK1IP1 (SREK1 interacting protein 1)
- TMTC3 (transmembrane O-mannosyltransferase targeting cadherins 3)
- ZNF317 (zinc finger protein 317)

Weak evidence from PAR-CLIP, PMID 24398324 (4):
- BTG2 (BTG anti-proliferation factor 2)
- FRAT2 (FRAT regulator of Wnt signaling pathway 2)
- FNDC3A (fibronectin type III domain containing 3A)
- PTPN4 (protein tyrosine phosphatase non-receptor type 4)

Weak evidence from PAR-CLIP, PMID 26701625 (2):
- GPATCH3 (G-patch domain containing 3)
- ZNF740 (zinc finger protein 740)

Weak evidence from PAR-CLIP, PMID 27292025 (12):
- MAP2K6 (mitogen-activated protein kinase kinase 6)
- CDKL2 (cyclin dependent kinase like 2)
- PAICS (phosphoribosylaminoimidazole carboxylase and phosphoribosylaminoimidazolesuccinocarboxamide synthase)
- ZMPSTE24 (zinc metallopeptidase STE24)
- MRPL50 (mitochondrial ribosomal protein L50)
- PPP1R2 (protein phosphatase 1 regulatory inhibitor subunit 2)
- MAGEA12 (MAGE family member A12)
- LUZP1 (leucine zipper protein 1)
- ARHGEF39 (Rho guanine nucleotide exchange factor 39)
- RIMS4 (regulating synaptic membrane exocytosis 4)
- PLA2G12A (phospholipase A2 group XIIA)
- DSEL (dermatan sulfate epimerase like)
